Ligand: KT 5720
Type: synthetic organic

Targets:
1. M1 receptor [CHRM1] (allosteric modulator, positive; pKd 6.4; human; PMID 10860942)
2. M4 receptor [CHRM4] (allosteric modulator, neutral; pKd 6.4; human; PMID 10860942)